MNXR114080: alpha-L-fucopyranose 1-epimerase

Reaction: beta-L-fucose (MNXM1106904) = alpha-L-fucose (MNXM1364298)
Mass and charge balanced.
EC numbers: 5.1.3.-; 5.1.3.29 (L-fucose mutarotase)

The same reaction in each source database:
- KEGG R10764 (alpha-L-fucopyranose 1-epimerase): alpha-L-Fucopyranose <=> beta-L-Fucopyranose
- KEGG R13144: L-Fucose <=> beta-L-Fucopyranose
- MetaCyc RXN0-5298: alpha-L-fucopyranose <=> beta-L-fucopyranose
- Rhea 25580: alpha-L-fucose = beta-L-fucose
- ModelSEED rxn26305 (RXN0-5298.c): alpha-L-fucopyranose = beta-L-fucopyranose
